Pathway figure: Biosensor-derived promoters upstream of modules B and C to control the expression of fadD and atfA, and the ethanol biosynthetic pathway (adhB and pdc), respectively
Paper: Emerging engineering principles for yield improvement in microbial cell design. Santiago Comba, et al. Comput Struct Biotechnol J. 2012;3:e201210016. PMC3962112, F1
Candidate Homo sapiens genes, from OCR of the figure and alias matching: PDC, FAS, FADD

Caption: Biosensor-derived promoters upstream of modules B and C to control the expression of fadD and atfA, and the ethanol biosynthetic pathway (adhB and pdc), respectively. (A) FadR represses production of ethanol and unnecessary fatty acyl-CoA when the fatty acids (FA) concentration is low. (B) When the intracellular fatty acid concentration is sufficient, fatty acids would be first activated to fatty acyl-CoA (by chromosomal fadD) and then fatty acyl-CoA would release FadR from its DNA-binding sites. This would result in the induction of genes that encode enzymes to produce ethanol and fadD to generate more fatty acyl-CoA, and AtfA to convert ethanol and fatty acyl-CoA to FAEE. Increasing enzyme flux in response to fatty acyl-CoA is represented by the thickness of the arrows. FAS: Fatty Acid Synthase
